# LSM10
Organism: Homo sapiens
Identifier: Q969L4
Protein name: U7 snRNA-associated Sm-like protein LSm10

Regulation collected from pathway and interaction resources:
1. BMPR2 (Bone morphogenetic protein receptor type-2) acts on LSM10 [HPRD, PhosphoPoint; PMID 15188402]
2. AR (Androgen receptor) regulates transcription of LSM10 [HTRIdb; PMID 20610535]
3. Binding partners, no direction known: LSM11 [HINT, HPRD; PMID 12975319, 32029631]; LSM3 [HINT, HPRD, IntAct, SPIKE; PMID 33961781, 15231747, 16189514, 19060904]; SLBP [HPRD, MPPI; PMID 10207079]

Intercellular roles and location: intracellular